MNXR197542: aspartate dehydrogenase

Reaction: iminosuccinate (MNXM1370456) + H2O (WATER) = oxaloacetate (MNXM46) + NH4(+) (MNXM729302)
Mass and charge balanced.
Compounds:
- iminosuccinate (MNXM1370456; chebi:77875), C4H4NO4, charge -1, SMILES [NH2+]=C(CC(=O)[O-])C(=O)[O-]
- H2O (WATER; mnx:WATER), H2O, charge 0, SMILES [H]O[H]
- oxaloacetate (MNXM46; chebi:16452), C4H2O5, charge -2, SMILES O=C([O-])CC(=O)C(=O)[O-]
- NH4(+) (MNXM729302; chebi:28938), H4N, charge 1, SMILES [H][N+]([H])([H])[H]
EC numbers: 1.4.1.21 (aspartate dehydrogenase)

The same reaction in each source database:
- KEGG R13023: Iminoaspartate + H2O <=> Oxaloacetate + Ammonia
- MetaCyc RXN-9771: H+ + 2-iminosuccinate + H2O => oxaloacetate + ammonium
- Rhea 62116: iminosuccinate + H2O = oxaloacetate + NH4(+)
